MNXR111090: 6-deoxoteasterone,NADPH---hemoprotein reductase:oxygen oxidoreductase (teasterone-forming)

Reaction: 2 [Reduced NADPH---hemoprotein reductase] + 6-Deoxoteasterone + 2 O2 = 2 [Oxidized NADPH---hemoprotein reductase] + Teasterone + 3 H2O
Not balanced or not checked.
Compounds:
- [Reduced NADPH---hemoprotein reductase] (MNXM728239; keggC:C03024)
- 6-Deoxoteasterone (MNXM735213; keggC:C15799), C28H50O3, charge 0, SMILES CC(C)[C@H](C)[C@@H](O)[C@H](O)[C@@H](C)[C@H]1CCC2[C@@H]3CC[C@H]4C[C@@H](O)CC[C@]4(C)[C@H]3CC[C@@]21C
- O2 (MNXM735438; chebi:15379), O2, charge 0, SMILES O=O
- [Oxidized NADPH---hemoprotein reductase] (MNXM729103; keggC:C03161)
- Teasterone (MNXM740747; keggC:C15791), C28H48O4, charge 0, SMILES CC(C)[C@H](C)[C@@H](O)[C@H](O)[C@@H](C)[C@H]1CCC2[C@@H]3CC(=O)[C@H]4C[C@@H](O)CC[C@]4(C)[C@H]3CC[C@@]21C
- H2O (WATER; mnx:WATER), H2O, charge 0, SMILES [H]O[H]
EC numbers: 1.14.14.179 (brassinosteroid 6-oxygenase)

The same reaction in each source database:
- KEGG R07455 (6-deoxoteasterone,NADPH---hemoprotein reductase:oxygen oxidoreductase (teasterone-forming)): 6-Deoxoteasterone + 2 Oxygen + 2 [Reduced NADPH---hemoprotein reductase] <=> Teasterone + 3 H2O + 2 [Oxidized NADPH---hemoprotein reductase]
